Allylamine
Homo sapiens, Comparative Toxicogenomics Database, MeSH D000499

Interactions in context:
- AOC3 protein affects the metabolism of Allylamine (PMID 11543647)
